Suclg2 (MGI:MGI:1306824)
Organism: Mus musculus
Type: Gene Ontology causal activity model

Annotated activities:
- Suclg2 has succinate-semialdehyde dehydrogenase (NAD+) activity [PMID 9765291]
Other statements:
- Suclg2 (located in mitochondrion (part of brain)) [PMID 14651853]
- Suclg2 (located in mitochondrion (part of heart)) [PMID 14651853]
- Suclg2 (located in mitochondrion (part of liver)) [PMID 14651853]
- Suclg2 (located in mitochondrion (part of metanephros)) [PMID 14651853]
- Suclg2 (located in mitochondrion) [PMID 18614015]
- succinate-semialdehyde dehydrogenase (NAD+) activity